Reactions and enzymes of one metabolic pathway
1. testosterone + reduced [NADPH-hemoprotein reductase] + dioxygen = 19-hydroxytestosterone + oxidized [NADPH-hemoprotein reductase] + H2O
   enzyme: no enzyme assigned
   note: natural substrates, generic, protein
   ids: MetaCyc RXN66-347
2. 19-hydroxytestosterone + reduced [NADPH-hemoprotein reductase] + dioxygen = 19-oxo-testosterone + oxidized [NADPH-hemoprotein reductase] + H2O
   enzyme: no enzyme assigned
   note: natural substrates, generic, protein
   ids: MetaCyc RXN66-348
3. 19-oxo-testosterone + dioxygen + reduced [NADPH-hemoprotein reductase] = 17beta-estradiol + H2O + formate + oxidized [NADPH-hemoprotein reductase] + H+
   enzyme: no enzyme assigned
   note: natural substrates, generic, protein
   ids: MetaCyc RXN66-349
Gene names in square brackets are Swiss-Prot proteins with that EC number.

Pathway: estradiol biosynthesis II (MetaCyc pathway; reactions matched in BKMS-react)